Pathway figure: Artemisinin biosynthetic pathway in A
Paper: New insights into artemisinin regulation. Zongyou Lv, et al. Plant Signal Behav. 2017;12(10):e1366398. PMC5647956, F1
Text mining of the figure suggests these Homo sapiens genes: MVK, MVP, MVD, KLHL27

Caption: Artemisinin biosynthetic pathway in A. annua. Enzymes in red have been cloned from A. annua. There are 2 kinds of trichomes in A. annua, containing glandular trichomes and T-shape trichomes. Artemisinin biosynthetic pathway genes are mainly expressed in the glandular trichomes. Artemisinin branch pathway genes are mainly expressed in the T-shape trichomes. GAS has the same expression patterns with artemisinin biosynthetic pathway genes may expressed at the glandular trichomes. FPP is the intermediate product at the branch point of terpenoid metabolism and then is transformed into amorpha-4,11-diene and artemisinin.
